MNXR187575: aryl-alcohol dehydrogenase (NADP(+))

Reaction: glyoxal (MNXM11726) + NAD(P)H (MNXM162231) = NAD(P) (MNXM137) + glycolaldehyde (MNXM734590)
Not balanced or not checked.
Compounds:
- glyoxal (MNXM11726; chebi:34779), C2H2O2, charge 0, SMILES O=CC=O
- NAD(P)H (MNXM162231; metacycM:NADH-P-OR-NOP), C21H26N7O14P2*, charge -2, SMILES [*]O[C@@H]1[C@H](O)[C@@H](COP(=O)([O-])OP(=O)([O-])OC[C@H]2O[C@@H](N3C=CCC(C(N)=O)=C3)[C@H](O)[C@@H]2O)O[C@H]1N1C=NC2=C1N=CN=C2N
- NAD(P) (MNXM137; metacycM:NAD-P-OR-NOP), C21H25N7O14P2*, charge -1, SMILES [*]O[C@@H]1[C@H](O)[C@@H](COP(=O)([O-])OP(=O)([O-])OC[C@H]2O[C@@H]([N+]3=CC=CC(C(N)=O)=C3)[C@H](O)[C@@H]2O)O[C@H]1N1C=NC2=C(N)N=CN=C21
- glycolaldehyde (MNXM734590; chebi:17071), C2H4O2, charge 0, SMILES O=CCO
EC numbers: 1.1.1.91 (aryl-alcohol dehydrogenase (NADP(+)))

The same reaction in each source database:
- MetaCyc RXN-19387: glycolaldehyde + NAD(P)+ <= glyoxal + NAD(P)H + H+
- ModelSEED rxn47674: Glycolaldehyde + NAD-P-OR-NOP = H+ + Glyoxal + NADH-P-OR-NOP
